Deubiquitinating Enzymes Orchestrate the Cancer Stem Cell-Immunosuppressive Niche Dialogue: New Perspectives and Therapeutic Potential
Deubiquitinating Enzymes Orchestrate the Cancer Stem Cell-Immunosuppressive Niche Dialogue: New Perspectives and Therapeutic Potential. Jun-Nan Guo, et al. Front Cell Dev Biol. 2021;9:680100. PMC8220152, F3

DUB inhibitors and other inhibition methods performed to regulate the TAIM. Some inhibitors and other inhibition methods can block the upregulation of stemness-related signaling pathway components by DUBs. These processes weaken the function of CSCs during ITAIM creation through SRSs and possibly reverse the ITAIM. In addition, knocking out or knocking down some DUB genes can directly regulate the recruitment, quantity and function of immune cells in the TAIM. The red solid line represents the regulatory effect in the TAIM detected in preclinical trials, and the red dotted line represents the potential regulatory effect.

Candidate Homo sapiens genes, from OCR of the figure and alias matching: USP14, USP7, MDM2, FOXP3, CTNNB1, NFATC2, USP4, STAT3, USP15, BMI1, USP22, TAM
Candidate Mus musculus genes, from OCR of the figure and alias matching: Usp14, Usp7, Mdm2, Foxp3, Ctnnb1, Nfatc2, Usp4, Stat3, Usp15, Bmi1, Usp22
